D-arabinose degradation IV (MetaCyc pathway; reactions matched in BKMS-react)

- no enzyme assigned;  (EC 1.1.1);  (EC 1.1.1.ex): 2-Dehydro-3-deoxy-D-xylonate + NAD+ <=> 5-Hydroxy-2,4-dioxopentanoate + NADH
   note: The reaction was catalyzed by the product of the C785_RS13675 gene of |FRAME: TAX-863372|e |CITS: [30655589]|.; natural substrates
   ids: KEGG R04375; MetaCyc RXN-22813; SABIO-RK 8847
-  (EC 3.7.1); 2,4-didehydro-3-deoxy-L-rhamnonate hydrolase (EC 3.7.1.26): Glycolate + Pyruvate <=> 5-Hydroxy-2,4-dioxopentanoate + H2O
   note: natural substrates
   ids: KEGG R01335; MetaCyc RXN-22815
- no enzyme assigned: D-arabinofuranose = D-arabinopyranose
   note: natural substrates
   ids: MetaCyc RXN-14807
- D-arabinose 1-dehydrogenase (NADP+) (EC 1.1.1.427): D-arabinofuranose + NADP+ = D-arabinono-1,4-lactone + NADPH + H+
   note: natural substrates
   ids: MetaCyc RXN-8776
- D-arabinonolactonase (EC 3.1.1.30): D-arabinono-1,4-lactone + H2O = D-arabinonate
   note: natural substrates
   ids: KEGG R02714; MetaCyc D-ARABINONOLACTONASE-RXN; BRENDA BR11714
- Arabinonate dehydratase (EC 4.2.1.5); L-fuconate dehydratase (EC 4.2.1.68) [Homo sapiens ENOSF1]: D-Arabinonate = 2-dehydro-3-deoxy-D-arabinonate + H2O
   note: natural substrates
   ids: KEGG R03032; MetaCyc ARABINONATE-DEHYDRATASE-RXN; SABIO-RK 2881; BRENDA BR429
Gene names in square brackets are Swiss-Prot proteins with that EC number.